PIK3R2 (Homo sapiens): relations recorded in PhosphoSitePlus

PIK3R2 has its phosphorylation controlled by PTK2 [PMID 15951569, 16946300, 17016520, 17360941, 17389395, 17646646 and 39 more].